Provides a schematic and abbreviated overview of the TGFB signaling pathway with indication of aneurismal diseases linked to it
Genes in Thoracic Aortic Aneurysms and Dissections – Do they Matter?: Translation and Integration of Research and Modern Genetic Techniques into Daily Clinical Practice. Julie De Backer, et al. Aorta (Stamford). 2013 Jul;1(2):135-145. PMC4682714, F2

Provides a schematic and abbreviated overview of the TGFβ signaling pathway with indication of aneurismal diseases linked to it. The TGFβ pathway and related vasculopathies. Following its release from the Extrcellular Matrix, TGFβ binds to its type II cell surface receptor (TβRII), which recruits and phosphorylates the type I receptor (TβRI). TβRI then recruits and phosphorylates SMAD2 and/or SMAD3. These P-SMADs then bind to the common SMAD (co-SMAD) SMAD4 to form a heterodimeric complex. This complex enters the cell nucleus where it acts as a transcription factor for various TGFβ-dependent genes, such as connective tissue growth factor (CTGF), plasminogen activator inhibitor-1 (PAI-1) and multiple collagens.

Candidate Homo sapiens genes, from OCR of the figure and alias matching: LAP, SMAD2, SMAD3, SMAD4
